Pathway figure: Cytokines and microRNAs in SARS-CoV-2: What do we know?
Paper: Cytokines and microRNAs in SARS-CoV-2: What do we know?. Fahimeh Zamani Rarani, et al. Mol Ther Nucleic Acids. 2022 Jun 25 ;29:219-242. PMC9233348, F1
Text mining of the figure suggests these Homo sapiens genes: SOCS3, PIGF, TNF, ACE2

Caption: COVID-19 and cytokine storm, focusing on Ang2 concentrationThe concentrations of TNF-α, IL-6, and IL-10 are the most important mediator in cytokine storm formation. IL-6 receptors classify into two groups, mIL-6R and sIL-6R. During virus infection, host cells can express PRRs. PRRs detect PAMPs. ACE2 receptor acts as a PRR. ACE2 cleaves Ang2. ACE2 binds to viral S protein, so Ang2 concentrations increase. Ang2 has two types of receptors, AT1R and AT2R. The Ang2/AT1R complex activates PKC and NF-κB, leading to NOX2 activation and cytokine production. ROS production mediated by NOX2 and ROS activates NF-κB. NF-κB enhances the expression of IL-6, GM-CSF, MCP-1, etc. IL-6 induces the activation of NOX. IL-6, GM-CSF, and MCP-1 activate JAK-STAT signaling, resulting in an elevated level of SOCS, but, in severe disease, it leads to excessive cytokine production. SOCS blocks the JAK-STAT signaling. SOCS may provide a novel therapy for the treatment of COVID-19. The JAK-STAT pathway activates by ROS. IL-6 and JAK-STAT signaling pathway interaction can be defined as positive feedback. SOCS3 disrupts this vicious cycle by inhibiting IL-6 signaling. SOCS-1 inhibits NF-κB activation. NF-κB increases ACE2 expression. sFLT1 production is not clear (by binding the Ang2 to AT1 or directly induced by SARS-CoV-2 infection or upregulation of AT1 Receptor by TNF). sFLT1 inhibits PlGF, a VEGF, and impairs NO production, resulting in endothelial damage. Ang-(1–7) binds to the MASR and causes inhibition of ROS and anti-inflammatory properties. SARS-CoV-2, severe acute respiratory syndrome coronavirus 2; COVID-19, coronavirus disease 2019; Ang2, angiotensin2; IL, interleukin; TNF-α, tumor necrosis factor alpha; PRRs, pattern recognition receptors; ; PAMPs, pathogen-associated molecular patterns; ACE2, angiotensin-converting enzyme 2; AT1R, angiotensin II type 1 receptor; NF-κB, nuclear factor kappa-light-chain-enhancer of activated B cells; NOX, nicotinamide adenine dinucleotide phosphate oxidase; AT2R, angiotensin II type 2 receptor; GM-CSF, granulocyte-macrophage colony-stimulating factor; PKC, protein kinase C; ROS, reactive oxygen species; MCP-1, monocyte chemoattractant protein-1; SOCS, suppressor of cytokine signaling; JAK-STAT, Janus kinase-signal transducer and activator of transcription; sFLT1, soluble Fms-like tyrosine kinase-1; MASR, Mas oncogene receptor; gp130, glycoprotein 130; PlGF, placenta growth factor; NO, nitric oxide; sIL-6R, soluble IL-6 receptor; VEGF, vascular endothelial growth factor.
